Organism: Arabidopsis thaliana
Source: miRTarBase

Repressed targets (1):
- AT1G53290, Galactosyltransferase family protein: Degradome (Functional MTI (Weak)), PMID 18542052

microRNA: ath-miR775
